Pathway: tRNA-queuosine biosynthesis
Organism: Campylobacter jejuni (strain RM1221)

Class: tRNA modification

Member: S-adenosylmethionine:tRNA ribosyltransferase-isomerase, gene queA (CJE0680), UniProt Q5HVJ3, EC 2.4.99.17
  7-aminomethyl-7-carbaguanosine(34) in tRNA + S-adenosyl-L-methionine = epoxyqueuosine(34) in tRNA + adenine + L-methionine + 2 H(+) [RHEA:32155]
  Location: Cytoplasm
  Evidence for the pathway: by sequence model
Member: NADPH-dependent 7-cyano-7-deazaguanine reductase, gene queF (CJE1892), UniProt Q5HS73, EC 1.7.1.13
  7-aminomethyl-7-carbaguanine + 2 NADP(+) = 7-cyano-7-carbaguanine + 2 NADPH + 3 H(+) [RHEA:13409]
  Location: Cytoplasm
  Evidence for the pathway: by sequence model
Member: Queuine tRNA-ribosyltransferase, gene tgt (CJE1090), UniProt Q5HUF2, EC 2.4.2.29
  7-aminomethyl-7-carbaguanine + guanosine(34) in tRNA = 7-aminomethyl-7-carbaguanosine(34) in tRNA + guanine [RHEA:24104]
  Cofactors: Zn(2+)
  Function: Catalyzes the base-exchange of a guanine (G) residue with the queuine precursor 7-aminomethyl-7-deazaguanine (PreQ1) at position 34 (anticodon wobble position) in tRNAs with GU(N) anticodons (tRNA-Asp, -Asn, -His and -Tyr). Catalysis occurs through a double-displacement mechanism. The nucleophile active site attacks the C1' of nucleotide 34 to detach the guanine base from the RNA, forming a covalent enzyme-RNA intermediate. The proton acceptor active site deprotonates the incoming PreQ1, allowing a nucleophilic attack on the C1' of the ribose to form the product. After dissociation, two additional enzymatic reactions on the tRNA convert PreQ1 to queuine (Q), resulting in the hypermodified nucleoside queuosine (7-(((4,5-cis-dihydroxy-2-cyclopenten-1-yl)amino)methyl)-7-deazaguanosine).
  Evidence for the pathway: by sequence model
